MNXR134885: 5-methyl-hexanoyl-ACP:malonyl-[acyl-carrier-protein] C-acyltransferase (decarboxylating)

Reaction: 7-methyl-3-oxo-octanoyl-ACP (MNXM10423) + CO2 (MNXM13) + ACP (MNXM740696) = Malonyl-acyl-carrierprotein- (MNXM731940) + 5-methyl-hexanoyl-ACP (MNXM8175)
Not balanced or not checked.
Compounds:
- 7-methyl-3-oxo-octanoyl-ACP (MNXM10423; seedM:cpd11525)
- CO2 (MNXM13; chebi:16526), CO2, charge 0, SMILES O=C=O
- ACP (MNXM740696; seedM:cpd11493)
- Malonyl-acyl-carrierprotein- (MNXM731940; seedM:cpd11492)
- 5-methyl-hexanoyl-ACP (MNXM8175; seedM:cpd11524)
EC numbers: 2.3.1.0

The same reaction in each source database:
- ModelSEED rxn05388 (5-methyl-hexanoyl-ACP:malonyl-[acyl-carrier-protein] C-acyltransferase (decarboxylating)): Malonyl-acyl-carrierprotein- + 5-methyl-hexanoyl-ACP = CO2 + ACP + 7-methyl-3-oxo-octanoyl-ACP
